Steroid metabolism in Mus musculus (Mouse)

Class: Steroid metabolism

Member: Carbohydrate sulfotransferase 10, gene Chst10, UniProt Q6PGK7, EC 2.8.2.-
  3-O-{beta-D-GlcA-(1->[3)-alpha-D-Xyl-(1->3)-beta-D-GlcA-(1->](n)-4)-beta-D-Xyl-(1->4)-Rib-ol-P-Rib-ol-P-3-beta-D-GalNAc-(1->3)-beta-D-GlcNAc-(1->4)-O-6-P-alpha-D-Man}-L-Thr-[protein] + 3'-phosphoadenylyl sulfate => 3-O-{O-3-S-beta-D-GlcA-(1->[3)-alpha-D-Xyl-(1->3)-beta-D-GlcA-(1->](n)-4)-beta-D-Xyl-(1->4)-Rib-ol-P-Rib-ol-P-3-beta-D-GalNAc-(1->3)-beta-D-GlcNAc-(1->4)-O-6-P-alpha-D-Man}-L-Thr-[protein] + adenosine 3',5'-bisphosphate + H(+) [RHEA:68304]
  17beta-estradiol 3-O-(beta-D-glucuronate) + 3'-phosphoadenylyl sulfate => 17beta-estradiol 3-O-(3-sulfo-beta-D-glucuronate) + adenosine 3',5'-bisphosphate + H(+) [RHEA:68696]
  17beta-estradiol 3-O-(beta-D-glucuronate) 17-sulfate + 3'-phosphoadenylyl sulfate => 17beta-estradiol 3-O-(3-sulfo-beta-D-glucuronate) 17-sulfate + adenosine 3',5'-bisphosphate + H(+) [RHEA:68660]
  17beta-estradiol 17-O-(beta-D-glucuronate) + 3'-phosphoadenylyl sulfate => 17beta-estradiol 17-O-(3-sulfo-beta-D-glucuronate) + adenosine 3',5'-bisphosphate + H(+) [RHEA:68664]
  16alpha,17beta-estriol 3-O-(beta-D-glucuronate) + 3'-phosphoadenylyl sulfate => 16alpha,17beta-estriol 3-O-(3-sulfo-beta-D-glucuronate) + adenosine 3',5'-bisphosphate + H(+) [RHEA:68668]
  16alpha,17beta-estriol 16-O-(beta-D-glucuronate) + 3'-phosphoadenylyl sulfate => 16alpha,17beta-estriol 16-O-(3-sulfo-beta-D-glucuronate) + adenosine 3',5'-bisphosphate + H(+) [RHEA:68672]
  16alpha,17beta-estriol 17-O-(beta-D-glucuronate) + 3'-phosphoadenylyl sulfate => 16alpha,17beta-estriol 17-O-(3-sulfo-beta-D-glucuronate) + adenosine 3',5'-bisphosphate + H(+) [RHEA:68700]
  estrone 3-O-(beta-D-glucuronate) + 3'-phosphoadenylyl sulfate => estrone 3-O-(3-sulfo-beta-D-glucuronate) + adenosine 3',5'-bisphosphate + H(+) [RHEA:68676]
  3alpha,20alpha-dihydroxy-5beta-pregnane 3-O-(beta-D-glucuronate) + 3'-phosphoadenylyl sulfate => 3alpha,20alpha-dihydroxy-5beta-pregnane 3-O-(3-sulfo-beta-D-glucuronate) + adenosine 3',5'-bisphosphate + H(+) [RHEA:68680]
  testosterone 17-O-(beta-D-glucuronate) + 3'-phosphoadenylyl sulfate => testosterone 17-O-(3-sulfo-beta-D-glucuronate) + adenosine 3',5'-bisphosphate + H(+) [RHEA:68684]
  3beta-androst-5-en-17-one 3-O-(beta-D-glucuronate) + 3'-phosphoadenylyl sulfate => 3beta-androst-5-en-17-one 3-O-(3-sulfo-beta-D-glucuronate) + adenosine 3',5'-bisphosphate + H(+) [RHEA:68688]
  3alpha,17alpha-dihydroxy-5beta-androstane-11-one-17beta-carboxylate 3-O-(beta-D-glucuronate) + 3'-phosphoadenylyl sulfate => 3alpha,17alpha-dihydroxy-5beta-androstane-11-one-17beta-carboxylate 3-O-(3-sulfo-beta-D-glucuronate) + adenosine 3',5'-bisphosphate + H(+) [RHEA:68692]
  3alpha-hydroxyetiocholan-17-one 3-O-(beta-D-glucuronate) + 3'-phosphoadenylyl sulfate => 3alpha-hydroxyetiocholan-17-one 3-O-(3-sulfo-beta-D-glucuronate) + adenosine 3',5'-bisphosphate + H(+) [RHEA:68704]
  Location: Golgi apparatus membrane; Single-pass type II membrane protein
  Evidence for the pathway: by similarity
Member: NADPH:adrenodoxin oxidoreductase, mitochondrial, gene Fdxr, UniProt Q61578, EC 1.18.1.6
  2 reduced [adrenodoxin] + NADP(+) + H(+) = 2 oxidized [adrenodoxin] + NADPH [RHEA:42312]
  2 reduced [2Fe-2S]-[ferredoxin] + NADP(+) + H(+) = 2 oxidized [2Fe-2S]-[ferredoxin] + NADPH [RHEA:20125]
  Cofactors: FAD
  Location: Mitochondrion inner membrane; Peripheral membrane protein
  Function: Serves as the first electron transfer protein in all the mitochondrial P450 systems including cholesterol side chain cleavage in all steroidogenic tissues, steroid 11-beta hydroxylation in the adrenal cortex, 25-OH-vitamin D3-24 hydroxylation in the kidney, and sterol C-27 hydroxylation in the liver (By similarity). Also acts as a ferredoxin--NADP(+) reductase essential for coenzyme Q biosynthesis: together with FDX2, transfers the electrons required for the hydroxylation reaction performed by COQ6 (By similarity).
  Evidence for the pathway: by similarity
Member: 11-beta-hydroxysteroid dehydrogenase 1, gene Hsd11b1, UniProt P50172, EC 1.1.1.146, 1.1.1.201
  an 11beta-hydroxysteroid + NADP(+) <=> an 11-oxosteroid + NADPH + H(+) [RHEA:11388] PMID:23415904, PMID:30902677, PMID:9405715
  corticosterone + NADP(+) <=> 11-dehydrocorticosterone + NADPH + H(+) [RHEA:42200] PMID:23415904, PMID:30902677, PMID:9405715
  a 7-oxosteroid + NADPH + H(+) => a 7beta-hydroxysteroid + NADP(+) [RHEA:20233] PMID:23415904
  7-oxocholesterol + NADPH + H(+) => 7beta-hydroxycholesterol + NADP(+) [RHEA:68656] PMID:23415904
  7-oxolithocholate + NADPH + H(+) => chenodeoxycholate + NADP(+) [RHEA:53820]
  7-oxolithocholate + NADPH + H(+) => ursodeoxycholate + NADP(+) [RHEA:47540]
  7-oxoglycolithocholate + NADPH + H(+) => glycochenodeoxycholate + NADP(+) [RHEA:65056]
  7-oxotaurolithocholate + NADPH + H(+) => taurochenodeoxycholate + NADP(+) [RHEA:65060]
  7-oxotaurolithocholate + NADPH + H(+) => tauroursodeoxycholate + NADP(+) [RHEA:68980]
  7-oxoglycolithocholate + NADPH + H(+) => glycoursodeoxycholate + NADP(+) [RHEA:68976]
  7-oxopregnenolone + NADPH + H(+) => 7beta-hydroxypregnenolone + NADP(+) [RHEA:69436]
  3beta,7alpha-dihydroxyandrost-5-en-17-one + NADP(+) => 3beta-hydroxy-5-androstene-7,17-dione + NADPH + H(+) [RHEA:69440]
  3beta-hydroxy-5-androstene-7,17-dione + NADPH + H(+) => 3beta,7beta-dihydroxyandrost-5-en-17-one + NADP(+) [RHEA:69452]
  3beta-hydroxy-5alpha-androstane-7,17-dione + NADPH + H(+) => 3beta,7beta-dihydroxy-5alpha-androstan-17-one + NADP(+) [RHEA:69456]
  11beta-hydroxyandrost-4-ene-3,17-dione + NADP(+) <=> androst-4-ene-3,11,17-trione + NADPH + H(+) [RHEA:86411]
  11beta,17beta-dihydroxyandrost-4-ene-3-one + NADP(+) <=> 17beta-hydroxyandrost-4-ene-3,11-dione + NADPH + H(+) [RHEA:86451]
  Location: Endoplasmic reticulum membrane; Single-pass type II membrane protein
  Evidence for the pathway: curator inference
Member: 11-beta-hydroxysteroid dehydrogenase type 2, gene Hsd11b2, UniProt P51661, EC 1.1.1.-
  an 11beta-hydroxysteroid + NAD(+) => an 11-oxosteroid + NADH + H(+) [RHEA:53116] PMID:22796344, PMID:30902677, PMID:31600723
  corticosterone + NAD(+) => 11-dehydrocorticosterone + NADH + H(+) [RHEA:42204] PMID:22796344, PMID:30902677, PMID:31600723
  11beta,17beta-dihydroxyandrost-4-ene-3-one + NAD(+) => 17beta-hydroxyandrost-4-ene-3,11-dione + NADH + H(+) [RHEA:69368] PMID:22796344
  11beta-hydroxyandrost-4-ene-3,17-dione + NAD(+) => androst-4-ene-3,11,17-trione + NADH + H(+) [RHEA:69408]
  7beta-hydroxycholesterol + NADP(+) => 7-oxocholesterol + NADPH + H(+) [RHEA:68656] PMID:30340023
  Regulation: Inhibited by glycyrrhetinic acid (By similarity). Induced by progesterone, through the Ihh signaling pathway (PubMed:31600723).
  Location: Microsome. Endoplasmic reticulum
  Evidence for the pathway: curator inference
Member: 3-hydroxyacyl-CoA dehydrogenase type-2, gene Hsd17b10, UniProt O08756, EC 1.1.1.35, 1.1.1.62, 1.1.1.239, 1.1.1.178, 1.1.1.53, 1.1.1.159
  a (3S)-3-hydroxyacyl-CoA + NAD(+) <=> a 3-oxoacyl-CoA + NADH + H(+) [RHEA:22432]
  (2S,3S)-3-hydroxy-2-methylbutanoyl-CoA + NAD(+) => 2-methyl-3-oxobutanoyl-CoA + NADH + H(+) [RHEA:13281]
  testosterone + NAD(+) => androst-4-ene-3,17-dione + NADH + H(+) [RHEA:14929]
  17beta-hydroxy-5alpha-androstan-3-one + NADH + H(+) => 5alpha-androstane-3alpha,17beta-diol + NAD(+) [RHEA:42004]
  17beta-estradiol + NAD(+) => estrone + NADH + H(+) [RHEA:24612]
  cholate + NAD(+) => 3alpha,12alpha-dihydroxy-7-oxo-5beta-cholanate + NADH + H(+) [RHEA:19409]
  (3S)-3-hydroxybutanoyl-CoA + NAD(+) <=> acetoacetyl-CoA + NADH + H(+) [RHEA:30799]
  (3S)-hydroxyoctanoyl-CoA + NAD(+) <=> 3-oxooctanoyl-CoA + NADH + H(+) [RHEA:31195]
  (3S)-hydroxyhexadecanoyl-CoA + NAD(+) <=> 3-oxohexadecanoyl-CoA + NADH + H(+) [RHEA:31159]
  17beta-hydroxy-5alpha-androstan-3-one + NAD(+) => 5alpha-androstan-3,17-dione + NADH + H(+) [RHEA:41992]
  5alpha-pregnan-20beta-ol-3-one + NAD(+) => 5alpha-pregnane-3,20-dione + NADH + H(+) [RHEA:42008]
  3alpha-hydroxy-5alpha-pregnan-20-one + NAD(+) => 5alpha-pregnane-3,20-dione + NADH + H(+) [RHEA:41980]
  cortisone + NAD(+) => 17alpha-hydroxypregn-4-en-3,11,20-trione-21-al + NADH + H(+) [RHEA:42016]
  11-dehydrocorticosterone + NAD(+) => pregn-4-ene-3,11,20,21-tetraone + NADH + H(+) [RHEA:42020]
  cortisol + NAD(+) => 11beta,17alpha-dihydroxypregn-4-ene-3,20,21-trione + NADH + H(+) [RHEA:42012]
  chenodeoxycholate + NAD(+) => 7-oxolithocholate + NADH + H(+) [RHEA:42036]
  ursodeoxycholate + NAD(+) => 7-oxolithocholate + NADH + H(+) [RHEA:42028]
  3beta,7beta-dihydroxy-5beta-cholan-24-oate + NAD(+) => 3beta-hydroxy-7-oxo-5beta-cholan-24-oate + NADH + H(+) [RHEA:42024]
  Location: Mitochondrion. Mitochondrion matrix, mitochondrion nucleoid
  Evidence for the pathway: by similarity
Member: 17-beta-hydroxysteroid dehydrogenase type 3, gene Hsd17b3, UniProt P70385, EC 1.1.1.62, 1.1.1.64
  a 17-oxo steroid + NADPH + H(+) => a 17beta-hydroxy steroid + NADP(+) [RHEA:69284] PMID:32190925, PMID:32557858
  androst-4-ene-3,17-dione + NADPH + H(+) => testosterone + NADP(+) [RHEA:14981] PMID:32190925, PMID:32557858
  estrone + NADPH + H(+) => 17beta-estradiol + NADP(+) [RHEA:24616]
  3beta-hydroxyandrost-5-en-17-one + NADPH + H(+) => androst-5-en-3beta,17beta-diol + NADP(+) [RHEA:46628]
  5alpha-androstan-3,17-dione + NADPH + H(+) => 17beta-hydroxy-5alpha-androstan-3-one + NADP(+) [RHEA:42120]
  androsterone + NADPH + H(+) => 5alpha-androstane-3alpha,17beta-diol + NADP(+) [RHEA:42156]
  3beta-hydroxy-5alpha-androstan-17-one + NADPH + H(+) => 5alpha-androstane-3beta,17beta-diol + NADP(+) [RHEA:53480]
  androst-4-ene-3,11,17-trione + NADPH + H(+) => 17beta-hydroxyandrost-4-ene-3,11-dione + NADP(+) [RHEA:53484]
  11beta-hydroxyandrost-4-ene-3,17-dione + NADPH + H(+) => 11beta,17beta-dihydroxyandrost-4-ene-3-one + NADP(+) [RHEA:53488]
  Location: Endoplasmic reticulum
  Evidence for the pathway: experimental (PMID:32190925, PMID:32557858)
Member: 3 beta-hydroxysteroid dehydrogenase/Delta 5-->4-isomerase type 1, gene Hsd3b1, UniProt P24815, EC 1.1.1.145, 1.1.1.270, 1.1.1.210, 5.3.3.1
  a 3beta-hydroxy-Delta(5)-steroid + NAD(+) = a 3-oxo-Delta(5)-steroid + NADH + H(+) [RHEA:24076]
  pregnenolone + NAD(+) = pregn-5-ene-3,20-dione + NADH + H(+) [RHEA:43924]
  3beta-hydroxyandrost-5-en-17-one + NAD(+) = androst-5-ene-3,17-dione + NADH + H(+) [RHEA:43932]
  androst-5-en-3beta,17beta-diol + NAD(+) = 17beta-hydroxy-androst-5-en-3-one + NADH + H(+) [RHEA:56932]
  a 3beta-hydroxysteroid + NADP(+) = a 3-oxosteroid + NADPH + H(+) [RHEA:34787]
  5alpha-androstane-3beta,17beta-diol + NADP(+) = 17beta-hydroxy-5alpha-androstan-3-one + NADPH + H(+) [RHEA:16297]
  3beta-hydroxy-5alpha-androstan-17-one + NADP(+) = 5alpha-androstan-3,17-dione + NADPH + H(+) [RHEA:56916]
  a 3-oxo-Delta(5)-steroid = a 3-oxo-Delta(4)-steroid [RHEA:14709]
  pregn-5-ene-3,20-dione = progesterone [RHEA:43928]
  androst-5-ene-3,17-dione = androst-4-ene-3,17-dione [RHEA:43936]
  17beta-hydroxy-androst-5-en-3-one = testosterone [RHEA:56936]
  5alpha-androstane-3beta,17beta-diol + NAD(+) = 17beta-hydroxy-5alpha-androstan-3-one + NADH + H(+) [RHEA:42184]
  Location: Endoplasmic reticulum membrane; Single-pass membrane protein. Mitochondrion membrane; Single-pass membrane protein
  Function: A bifunctional enzyme responsible for the oxidation and isomerization of 3beta-hydroxy-Delta(5)-steroid precursors to 3-oxo-Delta(4)-steroids, an essential step in steroid hormone biosynthesis. Specifically catalyzes the conversion of pregnenolone to progesterone, 17alpha-hydroxypregnenolone to 17alpha-hydroxyprogesterone, dehydroepiandrosterone (DHEA) to 4-androstenedione, and androstenediol to testosterone. Additionally, catalyzes the interconversion between 3beta-hydroxy and 3-oxo-5alpha-androstane steroids controlling the bioavalability of the active forms. Specifically converts dihydrotestosterone to its inactive form 5alpha-androstanediol, that does not bind androgen receptor/AR. Also converts androstanedione, a precursor of testosterone and estrone, to epiandrosterone. Expected to use NAD(+) as preferred electron donor for the 3-beta-hydroxy-steroid dehydrogenase activity and NADPH for the 3-ketosteroid reductase activity.
  Evidence for the pathway: by similarity
Member: NADPH-dependent 3-keto-steroid reductase Hsd3b4, gene Hsd3b4, UniProt Q61767, EC 1.1.1.270, 1.1.1.210
  a 3beta-hydroxysteroid + NADP(+) = a 3-oxosteroid + NADPH + H(+) [RHEA:34787] PMID:8145763
  5alpha-androstane-3beta,17beta-diol + NADP(+) = 17beta-hydroxy-5alpha-androstan-3-one + NADPH + H(+) [RHEA:16297] PMID:8145763
  Location: Endoplasmic reticulum membrane; Single-pass membrane protein. Mitochondrion membrane; Single-pass membrane protein
  Function: Responsible for the reduction of the oxo group on the C-3 of 5alpha-androstane steroids. Catalyzes the conversion of dihydrotestosterone to its inactive form 5alpha-androstanediol, that does not bind androgen receptor/AR. Does not function as an isomerase.
  Evidence for the pathway: experimental (PMID:8145763)
Member: NADPH-dependent 3-keto-steroid reductase Hsd3b5, gene Hsd3b5, UniProt Q61694, EC 1.1.1.270, 1.1.1.210
  a 3beta-hydroxysteroid + NADP(+) = a 3-oxosteroid + NADPH + H(+) [RHEA:34787] PMID:7491113
  5alpha-androstane-3beta,17beta-diol + NADP(+) = 17beta-hydroxy-5alpha-androstan-3-one + NADPH + H(+) [RHEA:16297] PMID:7491113
  Location: Endoplasmic reticulum membrane; Single-pass membrane protein. Mitochondrion membrane; Single-pass membrane protein
  Function: Responsible for the reduction of the oxo group on the C-3 of 5alpha-androstane steroids. Catalyzes the conversion of dihydrotestosterone to its inactive form 5alpha-androstanediol, that does not bind androgen receptor/AR. Does not function as an isomerase.
  Evidence for the pathway: experimental (PMID:7491113)
